A logical model

Compartments: extracellular; cytosol

Species
-  Iron: symbol S_17; in extracellular; fixed. Free Iron When Iron is OFF (value of 0), there is a low level of free iron. When Iron is ON (value of 1), there is a high level of free iron.
- Superoxide: symbol S_19; in extracellular; fixed. superoxide anion, (O -2) When superoxide is OFF (value of 0), there is a low level of superoxide. When Iron is ON (value of 1), there is a high level of superoxide.
- hapX: symbol S_1; in cytosol; initial 0; levels 0-1. Protein Name: BZIP transcription factor HapX Gene ID: 3505667 Gene: AFUA_5G03920 UniProtID: Q4WER3 This node denotes the HapX gene. When hapX is OFF (value of 0), hapX is lowly expressed. When hapX is ON (value of 1), hapX is highly expressed.
- Cat1/2: symbol S_2; in cytosol; initial 0; levels 0-1. hyphal catalases Protein Name: Catalase B/Catalase-peroxidase Gene: catB/katG UniProtID: Q92405/Q7Z7W6 Gene ID: 3506033/3504583 When Cat1/2 is OFF (value of 0), Cat1/2 has low activity. When Cat1/2 is ON (value of 1), Cat1/2 has high activity.
- sreA: symbol S_3; in cytosol; initial 0; levels 0-1. Protein Name: Siderophore transcription factor SreA Gene: AFUA_5G11260 UniProtID: Q4WV91 This node denotes the sreA gene. Gene ID: 3510986 When sreA is OFF (value of 0), sreA is lowly expressed. When sreA is ON (value of 1),sreA is highly expressed.
- HapX: symbol S_4; in cytosol; initial 0; levels 0-1. Protein Name: BZIP transcription factor HapX UniProt ID: Q4WER3 Gene: AFUA_5G03920 Gene ID: 3505667 This node denotes the HapX protein When HapX is OFF (value of 0), HapX has low activity. When HapX is ON (value of 1), HapX has high activity.
- TAFC: symbol S_5; in cytosol; initial 0; levels 0-1. triacetylfusarinine C Extracellular siderophore When TAFC is OFF (value of 0), TAFC is experiencing low synthesis. When TAFC is ON (value of 1), TAFC is experiencing high synthesis.
- LIP: symbol S_6; in cytosol; initial 0; levels 0-1. Labile iron pool When LIP is OFF (value of 0), there is low iron in the system. When LIP is ON (value of 1), there is high iron in the system.
- RIA: symbol S_7; in cytosol; initial 0; levels 0-1. Reductive Iron Assimilation When RIA is OFF (value of 0), RIA has low activity. When RIA is ON (value of 1), RIA has high activity.
- Yap1: symbol S_8; in cytosol; initial 0; levels 0-1. Protein: BZIP transcription factor AP-1/Yap1, putative Gene: AFUA_6G09930 UniProt ID: Q4WMH0 Gene ID: 3508187 When Yap1 is OFF (value of 0), Yap1 has low activity. When Yap1 is ON (value of 1), Yap1 has high activity.
- CccA: symbol S_9; in cytosol; initial 0; levels 0-1. iron importer to vacuole Gene Name: AFUA_4G12530 UniProtID: Q4WQE4 Gene ID: 3509293, When CccA is OFF (value of 0), CccA has low activity. When CccA is ON (value of 1), CccA has high activity.
- FCminusFe: symbol S_10; in cytosol; initial 0; levels 0-1. Intracellular siderophore (ferricrocin) without bound iron When FCminusFe is OFF (value of 0), FCminusFe is experiencing low synthesis. When FCminusFe is ON (value of 1), FCminusFe is experiencing high synthesis.
- SOD2/3: symbol S_11; in cytosol; initial 0; levels 0-1. Protein Name: superoxide dismutase/Superoxide dismutase [Mn], mitochondrial Gene ID: 3509547/3509846 UniProt ID: Q4WQ50/Q92450 Gene: AFUA_4G11580/AFUA_1G14550 When SOD2/3 is OFF (value of 0), SOD2/3 has low activity. When SOD2/3 is ON (value of 1), SOD2/3 has high activity.
- SidA: symbol S_12; in cytosol; initial 0; levels 0-1. Protein Name: L-ornithine N(5)-monooxygenase Gene: SidA UniProtID: Q4WER3 Gene ID: 3505667 When SidA is OFF (value of 0), SidA has low activity. When SidA is ON (value of 1), SidA has high activity.
- SreA: symbol S_13; in cytosol; initial 0; levels 0-1. Protein Name: Siderophore transcription factor SreA This node denotes the SreA protein. Gene: AFUA_5G11260 UniProtID: Q4WV91 Gene ID: 3510986 When SreA is OFF (value of 0), SreA has low activity. When SreA is ON (value of 1),SreA has high activity.
- ICP: symbol S_14; in cytosol; initial 0; levels 0-1. Iron consuming pathways When ICP is OFF (value of 0), ICP has low activity. When ICP is ON (value of 1), ICP has high activity.
- VAC: symbol S_15; in cytosol; initial 0; levels 0-1. Vacuole When VAC is OFF (value of 0), there is low iron in the system. When VAC is ON (value of 1), there is high iron in the system.
- ROS: symbol S_16; in cytosol; initial 0; levels 0-1. Reactive oxygen species When ROS is OFF (value of 0), ROS is low. When ROS is ON (value of 1), ROS is high.
- ThP: symbol S_18; in cytosol; initial 0; levels 0-1. thioredoxin pathway When ThP is OFF (value of 0), ThP has low activity. When ThP is ON (value of 1), ThP has high activity.
- MirB: symbol S_20; in cytosol; initial 0; levels 0-1. Protein Name: MFS siderochrome iron transporter MirB Gene: AFUA_3G03640 UniProt ID: Q4WF31 Gene ID: 3505886 TAFC-specific importer When MirB is OFF (value of 0), MirB has low activity. When MirB is ON (value of 1), MirB has high activity.
- FCplusFe: symbol S_21; in cytosol; initial 0; levels 0-1. Intracellular siderophore (ferricrocin) with bound iron When FCplusFe is OFF (value of 0), there is low iron in the system. When FCplusFe is ON (value of 1), there is high iron in the system.
- EstB: symbol S_22; in cytosol; initial 0; levels 0-1. Gene: Afu3g03660 Protein Name: Siderophore esterase IroE-like, putative UniProtID: Q4WF29 Gene ID: 3505888 This node represents a TAFC-specific esterase When EstB is OFF (value of 0), EstB has low activity. When EstB is ON (value of 1), EstB has high activity.

Logical rules
- hapX: level 1 if not (S_13 = 1); otherwise 0
   inputs: SreA (inhibits)
   SreA inhibits hapX.
- Cat1/2: level 1 if S_8 = 1 and not (S_4 = 1); otherwise 0
   inputs: HapX (inhibits), Yap1 (activates)
   Yap1 activates Cat1/2. HapX inhibits Cat1/2 and is dominant to Yap1.
- sreA: level 1 if not (S_4 = 1); otherwise 0
   inputs: HapX (inhibits)
   HapX inhibits sreA.
- HapX: level 1 if S_1 = 1 and not (S_6 = 1); otherwise 0
   inputs: LIP (inhibits), hapX (activates)
   hapX activates HapX. LIP inhibits HapX and is dominant to HapX.
- TAFC: level 1 if S_12 = 1; otherwise 0
   inputs: SidA (activates)
   SidA activates TAFC.
- LIP: level 1 if S_7 = 1 and S_17 = 1 or S_5 = 1 and S_20 = 1 and S_22 = 1; otherwise 0
   inputs: MirB (activates), TAFC (activates), EstB (activates),  Iron (activates), RIA (activates)
   RIA with Iron activates LIP. TAFC with EstB and MirB activate LIP.
- RIA: level 1 if not (S_13 = 1); otherwise 0
   inputs: SreA (inhibits)
   SreA inhibits RIA.
- Yap1: level 1 if S_16 = 1; otherwise 0
   inputs: ROS (activates)
   ROS activates Yap1.
- CccA: level 1 if not (S_4 = 1); otherwise 0
   inputs: HapX (inhibits)
   HapX inhibits CccA.
- FCminusFe: level 1 if S_12 = 1; otherwise 0
   inputs: SidA (activates)
   SidA activates FCminusFe.
- SOD2/3: level 1 if S_8 = 1; otherwise 0
   inputs: Yap1 (activates)
   Yap1 activates SOD2/3.
- SidA: level 1 if S_4 = 1 and not (S_13 = 1); otherwise 0
   inputs: SreA (inhibits), HapX (activates)
   HapX activates SidA. SreA inhibits SidA and is dominant to HapX.
- SreA: level 1 if S_6 = 1 and S_3 = 1; otherwise 0
   inputs: LIP (activates), sreA (activates)
   LIP with sreA activates SreA.
- ICP: level 1 if S_15 = 1 and not (S_4 = 1) or S_21 = 1 and not (S_4 = 1); otherwise 0
   inputs: FCplusFe (activates), VAC (activates), HapX (inhibits)
   FCplusFe activates ICP. VAC activates ICP. HapX inhibits ICP and is dominant to FCplusFe and VAC.
- VAC: level 1 if S_9 = 1 and S_6 = 1; otherwise 0
   inputs: LIP (activates), CccA (activates)
   CccA with LIP activates VAC.
- ROS: level 1 if S_19 = 1 and not (S_11 = 1 and S_18 = 1 and S_2 = 1) or S_16 = 1 and not (S_11 = 1 and (S_18 = 1 or S_2 = 1)) or S_6 = 1; otherwise 0
   inputs: LIP (activates), ThP (regulates), ROS (activates), SOD2/3 (inhibits), Superoxide (activates), Cat1/2 (regulates)
   LIP activates ROS. ROS activates ROS. Superoxide activates ROS. SOD2/3 with Cat1/2 and ThP inhibit ROS and are dominant to LIP, ROS, and Superoxide.
- ThP: level 1 if S_8 = 1; otherwise 0
   inputs: Yap1 (activates)
   Yap1 activates ThP.
- MirB: level 1 if S_4 = 1 and not (S_13 = 1); otherwise 0
   inputs: SreA (inhibits), HapX (activates)
   HapX activates MirB. SreA inhibit MirB and is dominant to HapX.
- FCplusFe: level 1 if S_10 = 1 and S_6 = 1; otherwise 0
   inputs: LIP (activates), FCminusFe (activates)
   FCminusFe with LIP activates FCplusFe.
- EstB: level 1 if not (S_13 = 1); otherwise 0
   inputs: SreA (inhibits)
   EstB inhibits SreA.

This is Iron acquisition and oxidative stress response in aspergillus fumigatus. (SBML model, repository sybila/biodivine-boolean-models).

Publication: PMID 25908096

Aspergillus fumigatus is a ubiquitous airborne fungal pathogen that presents a life-threatening health risk to individuals with weakened immune systems. A. fumigatus pathogenicity depends on its ability to acquire iron from the host and to resist host-generated oxidative stress. Gaining a deeper understanding of the molecular mechanisms governing A. fumigatus iron acquisition and oxidative stress response may ultimately help to improve the diagnosis and treatment of invasive aspergillus infections. This study follows a systems biology approach to investigate how adaptive behaviors emerge from molecular interactions underlying A. fumigatus iron regulation and oxidative stress response. We construct a Boolean network model from known interactions and simulate how changes in environmental iron and superoxide levels affect network dynamics. We propose rules for linking long term model behavior to qualitative estimates of cell growth and cell death. These rules are used to predict phenotypes of gene deletion strains. The model is validated on the basis of its ability to reproduce literature data not used in model generation. The model reproduces gene expression patterns in experimental time course data when A. fumigatus is switched from a low iron to a high iron environment. In addition, the model is able to accurately represent the phenotypes of many knockout strains under varying iron and superoxide conditions. Model simulations support the hypothesis that intracellular iron regulates A. fumigatus transcription factors, SreA and HapX, by a post-translational, rather than transcriptional, mechanism. Finally, the model predicts that blocking siderophore-mediated iron uptake reduces resistance to oxidative stress. This indicates that combined targeting of siderophore-mediated iron uptake and the oxidative stress response network may act synergistically to increase fungal cell killing.